Folic Acid (part 33 of 43)
Mus musculus, Comparative Toxicogenomics Database, MeSH D005492

- [Methionine deficiency co-treated with Choline deficiency co-treated with Folic Acid deficiency] results in increased expression of S100A4 mRNA (PMID 20938992)
- [Methionine deficiency co-treated with Choline deficiency co-treated with Folic Acid deficiency] results in increased expression of S100A6 mRNA (PMID 20938992)
- [Choline deficiency co-treated with Folic Acid deficiency co-treated with Methionine deficiency] results in increased expression of S100A8 mRNA (PMID 29127188)
- [Methionine co-treated with Choline co-treated with Folic Acid co-treated with Betaine co-treated with Vitamin B 12 co-treated with Zinc co-treated with Phenobarbital] results in increased expression of S100A8 mRNA (PMID 33549593)
- [Methionine deficiency co-treated with Choline deficiency co-treated with Folic Acid deficiency] results in increased expression of S100A8 mRNA (PMID 20938992)
- [Methionine deficiency co-treated with Choline deficiency co-treated with Folic Acid deficiency] results in increased expression of S100A9 mRNA (PMID 20938992)
- [Methionine deficiency co-treated with Choline deficiency co-treated with Folic Acid deficiency] results in increased expression of S100G mRNA (PMID 20938992)
- Folic Acid inhibits the reaction [1,2-Dimethylhydrazine results in decreased expression of S1PR3 mRNA] (PMID 22206623)
- [Methionine deficiency co-treated with Choline deficiency co-treated with Folic Acid deficiency] results in decreased methylation of S1PR3 gene (PMID 20938992)
- icariin inhibits the reaction [Folic Acid results in increased expression of SAA2 protein] (PMID 38272249)
- [1,2-Dimethylhydrazine co-treated with Folic Acid] results in decreased expression of SAC3D1 mRNA (PMID 22206623)
- [1,2-Dimethylhydrazine co-treated with Folic Acid] results in decreased expression of SACM1L mRNA (PMID 22206623)
- [Methionine deficiency co-treated with Choline deficiency co-treated with Folic Acid deficiency] results in increased methylation of SACS gene (PMID 20938992)
- [Methionine deficiency co-treated with Choline deficiency co-treated with Folic Acid deficiency] results in decreased methylation of SAFB2 gene (PMID 20938992)
- [Methionine deficiency co-treated with Choline deficiency co-treated with Folic Acid deficiency] results in decreased methylation of SALL1 gene (PMID 20938992)
- [1,2-Dimethylhydrazine co-treated with Folic Acid] results in decreased expression of SAMD10 mRNA (PMID 22206623)
- [Methionine deficiency co-treated with Choline deficiency co-treated with Folic Acid deficiency] results in decreased methylation of and results in increased expression of SAMD14 (PMID 20938992)
- [Methionine deficiency co-treated with Choline deficiency co-treated with Folic Acid deficiency] results in increased expression of SAMD14 mRNA (PMID 20938992)
- [Methionine deficiency co-treated with Choline deficiency co-treated with Folic Acid deficiency] results in increased methylation of SAMD14 gene (PMID 20938992)
- [Methionine deficiency co-treated with Choline deficiency co-treated with Folic Acid deficiency] results in decreased methylation of SAMD4 gene (PMID 20938992)
- [Methionine deficiency co-treated with Choline deficiency co-treated with Folic Acid deficiency] results in increased methylation of SAMD8 gene (PMID 20938992)
- [1,2-Dimethylhydrazine co-treated with Folic Acid] results in decreased expression of SAMM50 mRNA (PMID 22206623)
- [Methionine deficiency co-treated with Choline deficiency co-treated with Folic Acid deficiency] results in increased expression of SAMM50 mRNA (PMID 20938992)
- [1,2-Dimethylhydrazine co-treated with Folic Acid] results in decreased expression of SAP18 mRNA (PMID 22206623)
- [Methionine deficiency co-treated with Choline deficiency co-treated with Folic Acid deficiency] results in decreased expression of SAP18 mRNA (PMID 20938992)
- [1,2-Dimethylhydrazine co-treated with Folic Acid] results in decreased expression of SAP30BP mRNA (PMID 22206623)
- [Methionine deficiency co-treated with Choline deficiency co-treated with Folic Acid deficiency] results in decreased methylation of SAP30BP gene (PMID 20938992)
- [1,2-Dimethylhydrazine co-treated with Folic Acid] results in decreased expression of SAP30L mRNA (PMID 22206623)
- [Methionine deficiency co-treated with Choline deficiency co-treated with Folic Acid deficiency] results in increased methylation of SAP30L gene (PMID 20938992)
- [1,2-Dimethylhydrazine co-treated with Folic Acid] results in decreased expression of SAR1A mRNA (PMID 22206623)
- [Methionine deficiency co-treated with Choline deficiency co-treated with Folic Acid deficiency] results in decreased methylation of SAR1A gene (PMID 20938992)
- [1,2-Dimethylhydrazine co-treated with Folic Acid] results in decreased expression of SAR1B mRNA (PMID 22206623)
- [1,2-Dimethylhydrazine co-treated with Folic Acid] results in decreased expression of SARAF mRNA (PMID 22206623)
- [1,2-Dimethylhydrazine co-treated with Folic Acid] results in decreased expression of SARS1 mRNA (PMID 22206623)
- [1,2-Dimethylhydrazine co-treated with Folic Acid] results in decreased expression of SARS2 mRNA (PMID 22206623)
- Folic Acid inhibits the reaction [1,2-Dimethylhydrazine results in increased expression of SART1 mRNA] (PMID 22206623)
- [Methionine deficiency co-treated with Choline deficiency co-treated with Folic Acid deficiency] results in increased methylation of SART1 gene (PMID 20938992)
- [1,2-Dimethylhydrazine co-treated with Folic Acid] results in decreased expression of SART3 mRNA (PMID 22206623)
- [1,2-Dimethylhydrazine co-treated with Folic Acid] results in increased expression of SASS6 mRNA (PMID 22206623)
- [Methionine deficiency co-treated with Choline deficiency co-treated with Folic Acid deficiency] results in increased expression of SAT1 mRNA (PMID 20938992)
- [1,2-Dimethylhydrazine co-treated with Folic Acid] results in increased expression of SATB1 mRNA (PMID 22206623)
- [Methionine deficiency co-treated with Choline deficiency co-treated with Folic Acid deficiency] results in increased expression of SBNO2 mRNA (PMID 20938992)
- [1,2-Dimethylhydrazine co-treated with Folic Acid] results in increased expression of SBSN mRNA (PMID 22206623)
- [Methionine deficiency co-treated with Choline deficiency co-treated with Folic Acid deficiency] results in increased expression of SBSN mRNA (PMID 20938992)
- [1,2-Dimethylhydrazine co-treated with Folic Acid] results in decreased expression of SC5D mRNA (PMID 22206623)
- [Methionine deficiency co-treated with Choline deficiency co-treated with Folic Acid deficiency] results in increased methylation of SCAF11 gene (PMID 20938992)
- [1,2-Dimethylhydrazine co-treated with Folic Acid] results in decreased expression of SCAF4 mRNA (PMID 22206623)
- [1,2-Dimethylhydrazine co-treated with Folic Acid] results in decreased expression of SCAF8 mRNA (PMID 22206623)
- [1,2-Dimethylhydrazine co-treated with Folic Acid] results in decreased expression of SCAMP2 mRNA (PMID 22206623)
- [Methionine deficiency co-treated with Choline deficiency co-treated with Folic Acid deficiency] results in increased expression of SCAMP5 mRNA (PMID 20938992)
- [1,2-Dimethylhydrazine co-treated with Folic Acid] results in increased expression of SCAND1 mRNA (PMID 22206623)
- [Methionine deficiency co-treated with Choline deficiency co-treated with Folic Acid deficiency] results in decreased methylation of SCAND1 gene (PMID 20938992)
- [1,2-Dimethylhydrazine co-treated with Folic Acid] results in decreased expression of SCAP mRNA (PMID 22206623)
- [Methionine deficiency co-treated with Choline deficiency co-treated with Folic Acid deficiency] results in increased expression of SCARA3 mRNA (PMID 20938992)
- [Methionine deficiency co-treated with Choline deficiency co-treated with Folic Acid deficiency] results in increased expression of SCARA5 mRNA (PMID 20938992)
- [Methionine deficiency co-treated with Choline deficiency co-treated with Folic Acid deficiency] results in increased methylation of SCARB1 gene (PMID 20938992)
- [Methionine deficiency co-treated with Choline deficiency co-treated with Folic Acid deficiency] results in increased methylation of SCARB2 gene (PMID 20938992)
- [1,2-Dimethylhydrazine co-treated with Folic Acid] results in decreased expression of SCCPDH mRNA (PMID 22206623)
- [Methionine deficiency co-treated with Choline deficiency co-treated with Folic Acid deficiency] results in increased expression of SCCPDH mRNA (PMID 20938992)
- [1,2-Dimethylhydrazine co-treated with Folic Acid] results in decreased expression of SCD1 mRNA (PMID 22206623)
- [Choline deficiency co-treated with Folic Acid deficiency co-treated with Methionine deficiency] results in decreased expression of SCD1 mRNA (PMID 29127188)
- [1,2-Dimethylhydrazine co-treated with Folic Acid] results in decreased expression of SCD2 mRNA (PMID 22206623)
- [Methionine deficiency co-treated with Choline deficiency co-treated with Folic Acid deficiency] results in increased expression of SCD2 mRNA (PMID 20938992, 22872676)
- [Methionine deficiency co-treated with Choline deficiency co-treated with Folic Acid deficiency] results in decreased methylation of SCFD1 gene (PMID 20938992)
- [Methionine deficiency co-treated with Choline deficiency co-treated with Folic Acid deficiency] results in increased expression of SCFD1 mRNA (PMID 20938992)
- [Methionine deficiency co-treated with Choline deficiency co-treated with Folic Acid deficiency] results in increased expression of SCFD2 mRNA (PMID 20938992)
- Folic Acid inhibits the reaction [1,2-Dimethylhydrazine results in decreased expression of SCG5 mRNA] (PMID 22206623)
- [Methionine deficiency co-treated with Choline deficiency co-treated with Folic Acid deficiency] results in decreased methylation of SCHIP1 gene (PMID 20938992)
- [1,2-Dimethylhydrazine co-treated with Folic Acid] results in decreased expression of SCIN mRNA (PMID 22206623)
- Folic Acid inhibits the reaction [1,2-Dimethylhydrazine results in increased expression of SCLY mRNA] (PMID 22206623)
- [Methionine deficiency co-treated with Choline deficiency co-treated with Folic Acid deficiency] results in increased expression of SCLY mRNA (PMID 20938992)
- Folic Acid inhibits the reaction [1,2-Dimethylhydrazine results in increased expression of SCMH1 mRNA] (PMID 22206623)
- Folic Acid inhibits the reaction [1,2-Dimethylhydrazine results in decreased expression of SCN4A mRNA] (PMID 22206623)
- Folic Acid inhibits the reaction [1,2-Dimethylhydrazine results in decreased expression of SCN5A mRNA] (PMID 22206623)
- [Methionine deficiency co-treated with Choline deficiency co-treated with Folic Acid deficiency] results in decreased methylation of SCN5A gene (PMID 20938992)
- [Methionine deficiency co-treated with Choline deficiency co-treated with Folic Acid deficiency] results in decreased methylation of SCN8A gene (PMID 20938992)
- [1,2-Dimethylhydrazine co-treated with Folic Acid] results in decreased expression of SCP2 mRNA (PMID 22206623)
- [1,2-Dimethylhydrazine co-treated with Folic Acid] results in decreased expression of SCPEP1 mRNA (PMID 22206623)
- [1,2-Dimethylhydrazine co-treated with Folic Acid] results in increased expression of SCRN1 mRNA (PMID 22206623)
- [Methionine deficiency co-treated with Choline deficiency co-treated with Folic Acid deficiency] results in decreased methylation of SCRT1 gene (PMID 20938992)
- [1,2-Dimethylhydrazine co-treated with Folic Acid] results in decreased expression of SCT mRNA (PMID 22206623)
- [Methionine deficiency co-treated with Choline deficiency co-treated with Folic Acid deficiency] results in increased expression of SCUBE1 mRNA (PMID 20938992)
- [Methionine deficiency co-treated with Choline deficiency co-treated with Folic Acid deficiency] results in increased expression of SCX mRNA (PMID 20938992)
- [1,2-Dimethylhydrazine co-treated with Folic Acid] results in decreased expression of SCYL1 mRNA (PMID 22206623)
- [Methionine deficiency co-treated with Choline deficiency co-treated with Folic Acid deficiency] results in decreased methylation of SCYL1 gene (PMID 20938992)
- Folic Acid inhibits the reaction [1,2-Dimethylhydrazine results in increased expression of SDC1 mRNA] (PMID 22206623)
- [1,2-Dimethylhydrazine co-treated with Folic Acid] results in increased expression of SDC3 mRNA (PMID 22206623)
- [Methionine deficiency co-treated with Choline deficiency co-treated with Folic Acid deficiency] results in decreased expression of SDC4 mRNA (PMID 20938992)
- [1,2-Dimethylhydrazine co-treated with Folic Acid] results in decreased expression of SDCBP mRNA (PMID 22206623)
- [1,2-Dimethylhydrazine co-treated with Folic Acid] results in decreased expression of SDCBP2 mRNA (PMID 22206623)
- [Methionine deficiency co-treated with Choline deficiency co-treated with Folic Acid deficiency] results in increased expression of SDCBP2 mRNA (PMID 20938992)
- [Methionine deficiency co-treated with Choline deficiency co-treated with Folic Acid deficiency] results in increased methylation of SDCCAG8 gene (PMID 20938992)
- [1,2-Dimethylhydrazine co-treated with Folic Acid] results in decreased expression of SDF2 mRNA (PMID 22206623)
- [Methionine deficiency co-treated with Choline deficiency co-treated with Folic Acid deficiency] results in decreased methylation of SDF2L1 gene (PMID 20938992)
- Folic Acid inhibits the reaction [1,2-Dimethylhydrazine results in increased expression of SDF4 mRNA] (PMID 22206623)
- [Methionine deficiency co-treated with Choline deficiency co-treated with Folic Acid deficiency] results in decreased expression of SDHA mRNA (PMID 20938992)
- [1,2-Dimethylhydrazine co-treated with Folic Acid] results in decreased expression of SDHAF1 mRNA (PMID 22206623)
- [1,2-Dimethylhydrazine co-treated with Folic Acid] results in decreased expression of SDHAF4 mRNA (PMID 22206623)
- [Methionine deficiency co-treated with Choline deficiency co-treated with Folic Acid deficiency] results in decreased methylation of SDHB gene (PMID 20938992)
- [1,2-Dimethylhydrazine co-treated with Folic Acid] results in decreased expression of SDHC mRNA (PMID 22206623)
- [1,2-Dimethylhydrazine co-treated with Folic Acid] results in decreased expression of SDHD mRNA (PMID 22206623)
- [1,2-Dimethylhydrazine co-treated with Folic Acid] results in increased expression of SDK2 mRNA (PMID 22206623)
- [Methionine deficiency co-treated with Choline deficiency co-treated with Folic Acid deficiency] results in increased methylation of SDK2 gene (PMID 20938992)
- [1,2-Dimethylhydrazine co-treated with Folic Acid] results in decreased expression of SDR39U1 mRNA (PMID 22206623)
- [1,2-Dimethylhydrazine co-treated with Folic Acid] results in decreased expression of SDR42E1 mRNA (PMID 22206623)
- [Methionine deficiency co-treated with Choline deficiency co-treated with Folic Acid deficiency] results in decreased expression of SDR9C7 mRNA (PMID 20938992)
- [1,2-Dimethylhydrazine co-treated with Folic Acid] results in decreased expression of SEC11A mRNA (PMID 22206623)
- [Methionine deficiency co-treated with Choline deficiency co-treated with Folic Acid deficiency] results in increased methylation of SEC11A gene (PMID 20938992)
- Folic Acid inhibits the reaction [1,2-Dimethylhydrazine results in increased expression of SEC13 mRNA] (PMID 22206623)
- [1,2-Dimethylhydrazine co-treated with Folic Acid] results in decreased expression of SEC22B mRNA (PMID 22206623)
- [1,2-Dimethylhydrazine co-treated with Folic Acid] results in decreased expression of SEC23B mRNA (PMID 22206623)
- [Methionine deficiency co-treated with Choline deficiency co-treated with Folic Acid deficiency] results in decreased methylation of SEC23B gene (PMID 20938992)
- [1,2-Dimethylhydrazine co-treated with Folic Acid] results in decreased expression of SEC24A mRNA (PMID 22206623)
- [1,2-Dimethylhydrazine co-treated with Folic Acid] results in decreased expression of SEC24B mRNA (PMID 22206623)
- [1,2-Dimethylhydrazine co-treated with Folic Acid] results in decreased expression of SEC24D mRNA (PMID 22206623)
- [1,2-Dimethylhydrazine co-treated with Folic Acid] results in decreased expression of SEC31A mRNA (PMID 22206623)
- [1,2-Dimethylhydrazine co-treated with Folic Acid] results in decreased expression of SEC61B mRNA (PMID 22206623)
- [1,2-Dimethylhydrazine co-treated with Folic Acid] results in decreased expression of SEH1L mRNA (PMID 22206623)
- [1,2-Dimethylhydrazine co-treated with Folic Acid] results in decreased expression of SEL1L mRNA (PMID 22206623)
- [1,2-Dimethylhydrazine co-treated with Folic Acid] results in decreased expression of SELENBP1 mRNA (PMID 22206623)
- [1,2-Dimethylhydrazine co-treated with Folic Acid] results in decreased expression of SELENOF mRNA (PMID 22206623)
- [1,2-Dimethylhydrazine co-treated with Folic Acid] results in decreased expression of SELENOH mRNA (PMID 22206623)
- [1,2-Dimethylhydrazine co-treated with Folic Acid] results in decreased expression of SELENOK mRNA (PMID 22206623)
- [Methionine deficiency co-treated with Choline deficiency co-treated with Folic Acid deficiency] results in increased methylation of SELENOM gene (PMID 20938992)
- [1,2-Dimethylhydrazine co-treated with Folic Acid] results in decreased expression of SELENON mRNA (PMID 22206623)
- [Methionine deficiency co-treated with Choline deficiency co-treated with Folic Acid deficiency] results in increased expression of SELENON mRNA (PMID 20938992)
- [1,2-Dimethylhydrazine co-treated with Folic Acid] results in decreased expression of SELENOO mRNA (PMID 22206623)
- [1,2-Dimethylhydrazine co-treated with Folic Acid] results in decreased expression of SELENOS mRNA (PMID 22206623)
- [1,2-Dimethylhydrazine co-treated with Folic Acid] results in decreased expression of SELENOT mRNA (PMID 22206623)
- [Methionine deficiency co-treated with Choline deficiency co-treated with Folic Acid deficiency] results in increased expression of SELPLG mRNA (PMID 20938992)
- [1,2-Dimethylhydrazine co-treated with Folic Acid] results in decreased expression of SEM1 mRNA (PMID 22206623)
- [Methionine deficiency co-treated with Choline deficiency co-treated with Folic Acid deficiency] results in increased methylation of SEM1 gene (PMID 20938992)
- [Methionine deficiency co-treated with Choline deficiency co-treated with Folic Acid deficiency] results in decreased methylation of and results in increased expression of SEMA3B (PMID 20938992)
- [Methionine deficiency co-treated with Choline deficiency co-treated with Folic Acid deficiency] results in decreased methylation of SEMA3B gene (PMID 20938992)
- [Methionine deficiency co-treated with Choline deficiency co-treated with Folic Acid deficiency] results in increased expression of SEMA3B mRNA (PMID 20938992)
- [1,2-Dimethylhydrazine co-treated with Folic Acid] results in decreased expression of SEMA3C mRNA (PMID 22206623)
- [Methionine deficiency co-treated with Choline deficiency co-treated with Folic Acid deficiency] results in increased expression of SEMA3C mRNA (PMID 20938992)
- [Methionine deficiency co-treated with Choline deficiency co-treated with Folic Acid deficiency] results in increased methylation of SEMA3E gene (PMID 20938992)
- [1,2-Dimethylhydrazine co-treated with Folic Acid] results in decreased expression of SEMA4A mRNA (PMID 22206623)
- [1,2-Dimethylhydrazine co-treated with Folic Acid] results in increased expression of SEMA4D mRNA (PMID 22206623)
- [1,2-Dimethylhydrazine co-treated with Folic Acid] results in decreased expression of SEMA4G mRNA (PMID 22206623)
- Folic Acid inhibits the reaction [1,2-Dimethylhydrazine results in decreased expression of SEMA5A mRNA] (PMID 22206623)
- [Methionine deficiency co-treated with Choline deficiency co-treated with Folic Acid deficiency] results in increased expression of SEMA5A mRNA (PMID 20938992)
- [Methionine deficiency co-treated with Choline deficiency co-treated with Folic Acid deficiency] results in increased methylation of SEMA5A gene (PMID 20938992)
- [Methionine deficiency co-treated with Choline deficiency co-treated with Folic Acid deficiency] results in increased methylation of SEMA5B gene (PMID 20938992)
- Folic Acid inhibits the reaction [1,2-Dimethylhydrazine results in decreased expression of SEMA6A mRNA] (PMID 22206623)
- [Methionine deficiency co-treated with Choline deficiency co-treated with Folic Acid deficiency] results in decreased methylation of SEMA6A gene (PMID 20938992)
- [Methionine deficiency co-treated with Choline deficiency co-treated with Folic Acid deficiency] results in decreased methylation of SEMA6C gene (PMID 20938992)
- [1,2-Dimethylhydrazine co-treated with Folic Acid] results in increased expression of SENP2 mRNA (PMID 22206623)
- [Methionine deficiency co-treated with Choline deficiency co-treated with Folic Acid deficiency] results in decreased methylation of SENP6 gene (PMID 20938992)
- [Methionine deficiency co-treated with Choline deficiency co-treated with Folic Acid deficiency] results in decreased methylation of SEPHS1 gene (PMID 20938992)
- [Methionine deficiency co-treated with Choline deficiency co-treated with Folic Acid deficiency] results in decreased expression of SEPHS2 mRNA (PMID 20938992)
- [1,2-Dimethylhydrazine co-treated with Folic Acid] results in decreased expression of SEPTIN2 mRNA (PMID 22206623)
- Folic Acid inhibits the reaction [1,2-Dimethylhydrazine results in increased expression of SEPTIN4 mRNA] (PMID 22206623)
- Folic Acid inhibits the reaction [1,2-Dimethylhydrazine results in increased expression of SEPTIN5 mRNA] (PMID 22206623)
- [1,2-Dimethylhydrazine co-treated with Folic Acid] results in increased expression of SEPTIN6 mRNA (PMID 22206623)
- [1,2-Dimethylhydrazine co-treated with Folic Acid] results in decreased expression of SEPTIN8 mRNA (PMID 22206623)
- [Methionine deficiency co-treated with Choline deficiency co-treated with Folic Acid deficiency] results in decreased methylation of SERAC1 gene (PMID 20938992)
- [1,2-Dimethylhydrazine co-treated with Folic Acid] results in decreased expression of SERBP1 mRNA (PMID 22206623)
- [1,2-Dimethylhydrazine co-treated with Folic Acid] results in decreased expression of SERF1 mRNA (PMID 22206623)
- [1,2-Dimethylhydrazine co-treated with Folic Acid] results in decreased expression of SERF2 mRNA (PMID 22206623)
- [Methionine deficiency co-treated with Choline deficiency co-treated with Folic Acid deficiency] results in decreased methylation of SERGEF gene (PMID 20938992)
- [1,2-Dimethylhydrazine co-treated with Folic Acid] results in decreased expression of SERINC1 mRNA (PMID 22206623)
- [1,2-Dimethylhydrazine co-treated with Folic Acid] results in decreased expression of SERINC2 mRNA (PMID 22206623)
- [1,2-Dimethylhydrazine co-treated with Folic Acid] results in decreased expression of SERINC3 mRNA (PMID 22206623)
- [1,2-Dimethylhydrazine co-treated with Folic Acid] results in decreased expression of SERP1 mRNA (PMID 22206623)
- icariin inhibits the reaction [Folic Acid results in increased expression of SERPINA3M protein] (PMID 38272249)
- Folic Acid inhibits the reaction [Doxorubicin results in increased expression of SERPINA3N mRNA] (PMID 28608983)
- icariin inhibits the reaction [Folic Acid results in increased expression of SERPINA3N protein] (PMID 38272249)
- [Methionine deficiency co-treated with Choline deficiency co-treated with Folic Acid deficiency] results in increased expression of SERPINB10 mRNA (PMID 20938992)
- [1,2-Dimethylhydrazine co-treated with Folic Acid] results in decreased expression of SERPINB1A mRNA (PMID 22206623)
- [1,2-Dimethylhydrazine co-treated with Folic Acid] results in decreased expression of SERPINB5 mRNA (PMID 22206623)
- [Methionine deficiency co-treated with Choline deficiency co-treated with Folic Acid deficiency] results in increased expression of SERPINB6A mRNA (PMID 20938992)
- [Methionine deficiency co-treated with Choline deficiency co-treated with Folic Acid deficiency] results in increased expression of SERPINE1 mRNA (PMID 20938992)
- [Methionine deficiency co-treated with Choline deficiency co-treated with Folic Acid deficiency] results in increased expression of SERPINI1 mRNA (PMID 20938992)
- Folic Acid inhibits the reaction [1,2-Dimethylhydrazine results in increased expression of SERTAD1 mRNA] (PMID 22206623)
- [1,2-Dimethylhydrazine co-treated with Folic Acid] results in decreased expression of SERTAD2 mRNA (PMID 22206623)
- [1,2-Dimethylhydrazine co-treated with Folic Acid] results in decreased expression of SERTAD3 mRNA (PMID 22206623)
- [Methionine deficiency co-treated with Choline deficiency co-treated with Folic Acid deficiency] results in decreased expression of SESN3 mRNA (PMID 20938992)
- [1,2-Dimethylhydrazine co-treated with Folic Acid] results in decreased expression of SESTD1 mRNA (PMID 22206623)
- [Methionine deficiency co-treated with Choline deficiency co-treated with Folic Acid deficiency] results in increased expression of SESTD1 mRNA (PMID 20938992)
- [Methionine deficiency co-treated with Choline deficiency co-treated with Folic Acid deficiency] results in increased methylation of SESTD1 gene (PMID 20938992)
- Folic Acid inhibits the reaction [1,2-Dimethylhydrazine results in increased expression of SET mRNA] (PMID 22206623)
- Folic Acid inhibits the reaction [1,2-Dimethylhydrazine results in increased expression of SETD1A mRNA] (PMID 22206623)
- [1,2-Dimethylhydrazine co-treated with Folic Acid] results in decreased expression of SETD2 mRNA (PMID 22206623)
- Folic Acid inhibits the reaction [1,2-Dimethylhydrazine results in decreased expression of SETD5 mRNA] (PMID 22206623)
- [1,2-Dimethylhydrazine co-treated with Folic Acid] results in decreased expression of SETD6 mRNA (PMID 22206623)
- [Methionine deficiency co-treated with Choline deficiency co-treated with Folic Acid deficiency] results in increased methylation of SETD6 gene (PMID 20938992)
- Folic Acid inhibits the reaction [1,2-Dimethylhydrazine results in decreased expression of SETD7 mRNA] (PMID 22206623)
- Folic Acid inhibits the reaction [1,2-Dimethylhydrazine results in decreased expression of SETX mRNA] (PMID 22206623)
- [Methionine deficiency co-treated with Choline deficiency co-treated with Folic Acid deficiency] results in increased methylation of SETX gene (PMID 20938992)
- [1,2-Dimethylhydrazine co-treated with Folic Acid] results in decreased expression of SF3A1 mRNA (PMID 22206623)
- [1,2-Dimethylhydrazine co-treated with Folic Acid] results in decreased expression of SF3A3 mRNA (PMID 22206623)
- [1,2-Dimethylhydrazine co-treated with Folic Acid] results in decreased expression of SF3B1 mRNA (PMID 22206623)
- [1,2-Dimethylhydrazine co-treated with Folic Acid] results in decreased expression of SF3B2 mRNA (PMID 22206623)
- [1,2-Dimethylhydrazine co-treated with Folic Acid] results in decreased expression of SF3B4 mRNA (PMID 22206623)
- [1,2-Dimethylhydrazine co-treated with Folic Acid] results in decreased expression of SF3B6 mRNA (PMID 22206623)
- [Methionine deficiency co-treated with Choline deficiency co-treated with Folic Acid deficiency] results in increased methylation of SFMBT2 gene (PMID 20938992)
- Folic Acid inhibits the reaction [1,2-Dimethylhydrazine results in increased expression of SFN mRNA] (PMID 22206623)
- [Methionine deficiency co-treated with Choline deficiency co-treated with Folic Acid deficiency] results in increased expression of SFN mRNA (PMID 20938992)
- [1,2-Dimethylhydrazine co-treated with Folic Acid] results in decreased expression of SFPQ mRNA (PMID 22206623)
- Folic Acid inhibits the reaction [1,2-Dimethylhydrazine results in decreased expression of SFRP1 mRNA] (PMID 22206623)
- Folic Acid inhibits the reaction [1,2-Dimethylhydrazine results in decreased expression of SFRP5 mRNA] (PMID 22206623)
- [Methionine deficiency co-treated with Choline deficiency co-treated with Folic Acid deficiency] results in decreased methylation of SFRS16 gene (PMID 20938992)
- [1,2-Dimethylhydrazine co-treated with Folic Acid] results in decreased expression of SFT2D2 mRNA (PMID 22206623)
- [Methionine deficiency co-treated with Choline deficiency co-treated with Folic Acid deficiency] results in increased expression of SFTPD mRNA (PMID 20938992)
- [1,2-Dimethylhydrazine co-treated with Folic Acid] results in decreased expression of SFXN1 mRNA (PMID 22206623)
- [Methionine deficiency co-treated with Choline deficiency co-treated with Folic Acid deficiency] results in increased expression of SFXN3 mRNA (PMID 20938992)
- [Methionine deficiency co-treated with Choline deficiency co-treated with Folic Acid deficiency] results in increased expression of SFXN4 mRNA (PMID 20938992)
- [Methionine deficiency co-treated with Choline deficiency co-treated with Folic Acid deficiency] results in increased expression of SGCB mRNA (PMID 20938992)
- [1,2-Dimethylhydrazine co-treated with Folic Acid] results in decreased expression of SGF29 mRNA (PMID 22206623)
- [1,2-Dimethylhydrazine co-treated with Folic Acid] results in increased expression of SGK3 mRNA (PMID 22206623)
- [Methionine deficiency co-treated with Choline deficiency co-treated with Folic Acid deficiency] results in decreased methylation of SGK3 gene (PMID 20938992)
- [Methionine deficiency co-treated with Choline deficiency co-treated with Folic Acid deficiency] results in increased expression of SGO1 mRNA (PMID 20938992)
- Folic Acid inhibits the reaction [1,2-Dimethylhydrazine results in decreased expression of SGPP1 mRNA] (PMID 22206623)
- [1,2-Dimethylhydrazine co-treated with Folic Acid] results in increased expression of SGSH mRNA (PMID 22206623)
- Folic Acid inhibits the reaction [1,2-Dimethylhydrazine results in increased expression of SGSM1 mRNA] (PMID 22206623)
- [Methionine deficiency co-treated with Choline deficiency co-treated with Folic Acid deficiency] results in increased methylation of SGSM1 gene (PMID 20938992)
